OR5B2 (olfactory receptor, family 5, subfamily B, member 2)
Signalling relations curated in SPIKE. Organism: Homo sapiens.

Member of: Olfactory receptors-F5 (family)